Organism: Homo sapiens

Components:
the complex Anaphase-promoting core complex (CPX-1860)
CDC20 (Cell division cycle protein 20 homolog, UniProt Q12834)

All protein subunits: ANAPC1, ANAPC10, ANAPC11, ANAPC13, ANAPC15, ANAPC16, ANAPC2, ANAPC4, ANAPC5, ANAPC7, CDC16, CDC20, CDC23, CDC26, CDC27
EC: 6.3.2.19
PDB structures: 5g05
EMDB maps: EMD-3388
Evidence: biological system reconstruction evidence based on inference from background scientific knowledge used in manual assertion (ECO:0005547)
References: PMID 16896351, PMID 9695848, PMID 15678131, PMID 16364912

Complex: Anaphase-promoting complex, CDC20 variant
Complex Portal accession: CPX-6087
Also called: Anaphase-Promoting Complex; Anaphase Promoting Complex/Cyclosome; APC/C; APC; Cyclosome; APC-CDC20 complex

APC, a key regulator of cell cycle progression, is a conserved cullin-RING E3 ubiqutin ligase which facilitates multiubiqutination of cell cycle proteins, including cyclins, so marking them for proteasomal destruction. Generally believed that APC acts as a scaffold that brings E2 enzymes and substrates into close proximity. APC activity is required for metaphase-anaphase transition, mitotic exit, G1 phase and DNA replication. Targets securin for destruction, which is necessary for chromosome segregation. APC seems to have similar function in meiosis. Co-activators, CDC20 (Q12834) and FRZ1/CDH1 (Q9UM11), associate with APC core complex (CPX-1860) at specific stages of cell cycle, and are thought to be involved in substrate specificity. APC-CDC20 is active in presence of high cyclin-cdk activity in M phase but after metaphase when cyclin-cdk activity decreases, FRZ1 is dephosphorylated, CDC20 is degraded and APC-FRZ1 (CPX-6088) activated.

Gene Ontology: anaphase-promoting complex-dependent catabolic process (GO:0031145); anaphase-promoting complex (GO:0005680); regulation of mitotic cell cycle (GO:0007346); regulation of meiotic cell cycle (GO:0051445)